Other (pathway)

ModelSEED model template for microbial. Each reaction is followed by the functional roles that bring it into a model.

H2O + GTP => Formate + H+ + 7,8-Dihydroneopterin 3'-triphosphate (rxn00299; conditional)
  requires: GTP cyclohydrolase I (EC 3.5.4.16) type 1 OR GTP cyclohydrolase I (EC 3.5.4.16) type 2
H2O [inside] + ATP [inside] + Zn2+ [outside] => ADP [inside] + Phosphate [inside] + Zn2+ [inside] + H+ [inside] (rxn05150; conditional)
  requires: Zinc ABC transporter, inner membrane permease protein ZnuB AND Zinc ABC transporter, periplasmic-binding protein ZnuA AND Zinc ABC transporter, ATP-binding protein ZnuC
H+ [outside] + Riboflavin [outside] <=> H+ [inside] + Riboflavin [inside] (rxn05645; conditional)
  requires: Substrate-specific component RibU of riboflavin ECF transporter